A KEGG ortholog group

## Functional classification
* KEGG Orthology (KO) > Brite Hierarchies > Protein families: signaling and cellular processes > Domain-containing proteins not elsewhere classified
* Domain-containing proteins not elsewhere classified > EF-hand domain-containing proteins > Other EF-hand domain-containing proteins

This ortholog is repeatin.
KEGG ortholog K23927
Symbol: RPTN

## Genes in model organisms
* Homo sapiens (human): RPTN
* Mus musculus (house mouse): Rptn
* Rattus norvegicus (rat): Rptn

## References
* Huber M et al. Isolation and characterization of human repetin, a member of the fused gene family of the epidermal differentiation complex. J Invest Dermatol 124:998-1007 (2005) PMID:15854042
